L-fucose metabolism in Escherichia coli O9:H4 (strain HS)

Class: Carbohydrate metabolism

Member: L-fucose mutarotase, gene fucU (EcHS_A2948), UniProt A8A3T9, EC 5.1.3.29
  alpha-L-fucose = beta-L-fucose [RHEA:25580]
  Location: Cytoplasm
  Function: Involved in the anomeric conversion of L-fucose.
  Evidence for the pathway: by sequence model
